Candidate Homo sapiens genes, from OCR of the figure and alias matching: KL, SON, SELE
Candidate Mus musculus genes, from OCR of the figure and alias matching: fc, Kl, Son, Gy, Ad, wal, Sele

Caption: iPathwayGuide analysis shows the differentially regulated genes in the KEGG Alzheimer’s disease pathway in astrocytes from the AD group (AD00203) compared to astrocytes from the healthy control group (AD00201).
Paper: Decoding the Role of Astrocytes in the Entorhinal Cortex in Alzheimer’s Disease Using High-Dimensional Single-Nucleus RNA Sequencing Data and Next-Generation Knowledge Discovery Methodologies: Focus on Drugs and Natural Product Remedies for Dementia. Peter Natesan Pushparaj, et al. Front Pharmacol. 2021;12:720170. PMC8918735, F3
Pathway figure: Decoding the Role of Astrocytes in the Entorhinal Cortex in Alzheimer’s Disease Using High-Dimensional Single-Nucleus RNA Sequencing Data and Next-Generation Knowledge Discovery Methodologies: Focus on Drugs and Natural Product Remedies for Dementia
